Text mining of the figure suggests these Homo sapiens genes: CHMP5, GRIN1, GRIN2A, GRIN2B, GRIN2C, GRIN2D, GRIN3A, GRIN3B, PPA1, NPY4R, NPY4R2, CAMK2G

Caption: (A) The proposed pathway from acute tDCS effects into the enduring changes at the synapse. (B) A visual representation of how tDCS induce LTD and LTP-like effects. Created in BioRender. Lewis (2025) https://BioRender.com/2ve210s
Paper: Understanding the effects of transcranial direct current stimulation on the neurovascular unit: a narrative review. Aidan Lewis, et al. Front Neurosci. 2025;19(NA). PMC12521246, F3
Pathway figure: The proposed pathway from acute tDCS effects into the enduring changes at the synapse
